A model for the role of RILP in the recruitment of the V1 domain onto late endosome and lysosomes
A new V-ATPase regulatory mechanism mediated by the Rab interacting lysosomal protein (RILP). Maria De Luca, et al. Commun Integr Biol. 2014 Oct;7(5):e971572. PMC4594554, F1

A model for the role of RILP in the recruitment of the V1 domain onto late endosome and lysosomes. The pH along the endocytic pathway gradually decreases from endosomes to lysosomes. The recruitment of RILP on endosomes and lysosomes, mediated by GTP-bound Rab7, promotes the subsequent recruitment of the V1 domain inducing reassembly of the V-ATPase, through the interaction of RILP with the V1G1 subunit. Depletion of RILP prevents the recruitment of V1G1 on late endosomal and lysosomal membranes promoting mislocalization of the V1G1 subunit (and possibly of the V1 domain) on Golgi membranes and affecting organelle's pH.

Possible Homo sapiens genes, matched automatically to the figure's text: MTPN, GRHPR, RILP
